Organism: Xylaria sp. 218_066
Core enzymes: NRPS

Genes, in cluster order
- xylA (Xyl218__000011; Xyl218_:cds.g11.t1): nonribosomal peptide synthetase XylA
- xylB (Xyl218__000012; Xyl218_:cds.g12.t1): trans-acting methyltransferase XylB
- xylC (Xyl218__000013; Xyl218_:cds.g13.t1): major facilitator superfamily transporter XylC

References: PMID 35385664, doi:10.1021/acs.jnatprod.1c01108

The cluster makes xylaroamide A (FunBGCs FBGC00637).